S-adenosyl-L-methionine biosynthesis in Synechococcus sp. (strain JA-2-3B'a(2-13)) (Cyanobacteria bacterium Yellowstone B-Prime)

Class: Amino-acid biosynthesis

Sub-pathway: S-adenosyl-L-methionine from L-methionine
Step 1 of 1: S-adenosylmethionine synthase, gene metK (CYB_2590), UniProt Q2JIN3, EC 2.5.1.6
  L-methionine + ATP + H2O = S-adenosyl-L-methionine + phosphate + diphosphate [RHEA:21080]
  Cofactors: Mg(2+), K(+)
  Location: Cytoplasm
  Function: Catalyzes the formation of S-adenosylmethionine (AdoMet) from methionine and ATP. The overall synthetic reaction is composed of two sequential steps, AdoMet formation and the subsequent tripolyphosphate hydrolysis which occurs prior to release of AdoMet from the enzyme.
  Evidence for the pathway: by sequence model
